Mechanistic roles of TLR signaling in the pathogenesis of myelodysplastic and myeloproliferative neoplasms
Role of Toll‐Like Receptors in Myeloid Neoplasms: Focuses on the Molecular Mechanisms and Clinical Impact on Myelodysplastic Syndromes, Acute Myeloid Leukemia, and Chronic Myeloid Leukemia. Clarissa Brenda Alves Cavalcante, et al. APMIS. 2025 Sep 09;133(9). PMC12418060, F2

Mechanistic roles of TLR signaling in the pathogenesis of myelodysplastic and myeloproliferative neoplasms. In myelodysplastic syndromes (MDS), chronic TLR activation (e.g., via the TRAF6 pathway) in hematopoietic stem and progenitor cells creates an inflammatory bone marrow microenvironment. The resulting pro‐inflammatory cytokines, such as TNF‐α and IL‐6, mechanistically drive the disease by creating a selective pressure that favors the proliferation of mutant clones while inducing apoptosis in healthy hematopoietic cells, leading to ineffective hematopoiesis and characteristic cytopenias (anemia, leukopenia, and an increase in thrombocytosis). In acute myeloid leukemia (AML), TLR signaling through the MyD88‐NF‐κB pathway establishes a pro‐leukemic feedback loop. The activation of this pathway in leukemic blasts and antigen‐presenting cells induces the production of cytokines (e.g., IL‐1β, IL‐6) that promote the survival and proliferation of AML cells while creating an oxidative stress environment that suppresses normal hematopoiesis. In chronic myeloid leukemia (CML), the inflammatory TME, partly sustained by TLR signaling, supports leukemic cell survival. A key regulatory mechanism involves the deacetylase SIRT1; its overexpression has been shown to transcriptionally suppress TLR4 expression, providing negative feedback that can dampen this pro‐leukemic inflammation

Text mining of the figure suggests these Homo sapiens genes: TRAF4, SIRT1, MYD88, TAB2
